Organism: Pseudomonas syringae pv. syringae (strain B728a)

Member: 8-amino-7-oxononanoate synthase, gene bioF (Psyr_4686), UniProt Q4ZMA9, EC 2.3.1.47
  6-carboxyhexanoyl-[ACP] + L-alanine + H(+) = (8S)-8-amino-7-oxononanoate + holo-[ACP] + CO2 [RHEA:42288]
  Cofactors: pyridoxal 5'-phosphate
  Evidence for the pathway: by sequence model

Sub-pathway: biotin from 7,8-diaminononanoate
Step 2 of 2: Biotin synthase, gene bioB (Psyr_4687), UniProt Q4ZMA8, EC 2.8.1.6
  (4R,5S)-dethiobiotin + (sulfur carrier)-SH + 2 reduced [2Fe-2S]-[ferredoxin] + 2 S-adenosyl-L-methionine = (sulfur carrier)-H + biotin + 2 5'-deoxyadenosine + 2 L-methionine + 2 oxidized [2Fe-2S]-[ferredoxin] [RHEA:22060]
  Cofactors: [4Fe-4S] cluster, [2Fe-2S] cluster
  Function: Catalyzes the conversion of dethiobiotin (DTB) to biotin by the insertion of a sulfur atom into dethiobiotin via a radical-based mechanism.
  Evidence for the pathway: by sequence model

Pathway: biotin biosynthesis (cofactor biosynthesis) in Pseudomonas syringae pv. syringae (strain B728a).
